# (R)-mandelonitrile beta-glucosyltransferase
KEGG ortholog K22706
Symbol: UGT85A19
EC: 2.4.1.354

[Reactions catalysed]
Mandelonitrile + UDP-glucose <=> Prunasin + UDP (R10638)

[Pathways]
Cyanoamino acid metabolism (map00460)
Metabolic pathways (map01100)
Biosynthesis of secondary metabolites (map01110)

[Functional classification]
KEGG Orthology (KO) > Brite Hierarchies > Protein families: metabolism > Glycosyltransferases
Enzymes > 2. Transferases > 2.4  Glycosyltransferases > 2.4.1  Hexosyltransferases > 2.4.1.354  (R)-mandelonitrile beta-glucosyltransferase
Glycosyltransferases > Others > Hydrophobic molecule

[Cross-references]
CAZy: GT1

[References]
Franks TK et al. A seed coat cyanohydrin glucosyltransferase is associated with bitterness in almond (Prunus dulcis) kernels. Funct Plant Biol 35:236-246 (2008) doi:10.1071/FP07275
